One subsystem of Model Exported from COBRA Toolbox (BioModels MODEL2408040004), a genome-scale metabolic model of an unnamed organism: 15 reactions and 14 genes.

1. PPP6, EC 2.7.1.45
   Adenosine 5'-triphosphate + 2-Dehydro-3-deoxy-D-gluconate => Adenosine 5'-diphosphate + 2-Dehydro-3-deoxy-6-phospho-D-gluconate  (cytoplasm)
   Genes: COBRAProtein90 [MELS_0557]

2. PPP7, EC 4.1.2.14
   2-Dehydro-3-deoxy-6-phospho-D-gluconate <=> Pyruvate + D-Glyceraldehyde 3-phosphate  (cytoplasm)
   Genes: COBRAProtein91 [MELS_0558]
   Note: ?? Not in metacyc

3. PPP1, EC 2.2.1.1
   D-Erythrose 4-phosphate + D-Xylulose 5-phosphate <=> beta-D-Fructose 6-phosphate + D-Glyceraldehyde 3-phosphate  (cytoplasm)

4. PPP20, EC 2.2.1.2
   beta-D-Fructose 6-phosphate + D-Erythrose 4-phosphate <=> D-Glyceraldehyde 3-phosphate + D-Sedoheptulose 7-phosphate  (cytoplasm)

5. PPP4, EC 2.2.1.1
   D-Xylulose 5-phosphate + D-Ribose 5-phosphate <=> D-Glyceraldehyde 3-phosphate + D-Sedoheptulose 7-phosphate  (cytoplasm)
   Genes: COBRAProtein82 [MELS_0929] or COBRAProtein83 [MELS_1839] or COBRAProtein84 [MELS_1840] or COBRAProtein85 [MELS_2166] or COBRAProtein86 [MELS_2167]

6. PPP9, EC 5.4.2.7
   2-Deoxy-D-ribose 1-phosphate <=> 2-Deoxy-D-ribose 5-phosphate  (cytoplasm)
   Genes: COBRAProtein93 [MELS_2023]

7. PPP10, EC 2.7.1.12
   Adenosine 5'-triphosphate + D-Gluconate => Adenosine 5'-diphosphate + 6-Phospho-D-gluconate  (cytoplasm)
   Genes: COBRAProtein94 [MELS_1865]

8. PPP11, EC 1.1.1.44
   NADP+ + 6-Phospho-D-gluconate => Carbon dioxide + Hydron + NADPH + D-Ribulose 5-phosphate  (cytoplasm)
   Genes: COBRAProtein95 [MELS_1864]

9. PPP2, EC 5.1.3.1
   D-Ribulose 5-phosphate <=> D-Xylulose 5-phosphate  (cytoplasm)
   Genes: COBRAProtein87 [MELS_1754]

10. PPP17, EC 5.1.3.4
   L-Ribulose 5-phosphate <=> D-Xylulose 5-phosphate  (cytoplasm)

11. PPP3, EC 5.3.1.6
   D-Ribulose 5-phosphate <=> D-Ribose 5-phosphate  (cytoplasm)
   Genes: COBRAProtein88 [MELS_2192]

12. PPP5, EC 2.7.6.1
   Adenosine 5'-triphosphate + D-Ribose 5-phosphate <=> Adenosine 5'-monophosphate + 5-Phospho-alpha-D-ribose 1-diphosphate  (cytoplasm)
   Genes: COBRAProtein89 [MELS_0267]

13. PPP8, EC 5.4.2.7, 5.4.2.2
   D-Ribose 5-phosphate <=> D-Ribose 1-phosphate  (cytoplasm)

14. PPP12, EC 1.1.1.343
   NAD+ + 6-Phospho-D-gluconate => Carbon dioxide + Hydron + NADH + D-Ribulose 5-phosphate  (cytoplasm)
   Genes: COBRAProtein95 [MELS_1864]

15. PL1, EC 2.7.1.165
   Adenosine 5'-triphosphate + D-Glycerate => Adenosine 5'-diphosphate + 2-Phospho-D-glycerate  (cytoplasm)
   Genes: COBRAProtein282 [MELS_1339]

Genes: COBRAProtein87, COBRAProtein88, COBRAProtein82, COBRAProtein83, COBRAProtein84, COBRAProtein85, COBRAProtein86, COBRAProtein89, COBRAProtein90, COBRAProtein91, COBRAProtein93, COBRAProtein94, COBRAProtein95, COBRAProtein282

Subsystem: Pentose phosphate pathway